MNXR131213: beta-phosphoglucomutase

Reaction: beta-D-glucose 6-phosphate + phosphate = beta-D-Glucose 1,6-bisphosphate + H2O
Not balanced or not checked.
Compounds:
- beta-D-glucose 6-phosphate (MNXM1105856; chebi:58247), C6H11O9P, charge -2, SMILES O=P([O-])([O-])OC[C@H]1O[C@@H](O)[C@H](O)[C@@H](O)[C@@H]1O
- phosphate (MNXM9; chebi:43474), HO4P, charge -2, SMILES [H]OP(=O)([O-])[O-]
- beta-D-Glucose 1,6-bisphosphate (MNXM167291; sabiorkM:26259)
- H2O (WATER; mnx:WATER), H2O, charge 0, SMILES [H]O[H]
EC numbers: 5.4.2.6 (beta-phosphoglucomutase)

The same reaction in each source database:
- SABIO-RK 12307: H2O + beta-D-Glucose 1,6-bisphosphate = Phosphate + beta-D-Glucose 6-phosphate
